prostaglandin A2 (Homo sapiens): relations recorded in Recon X
The pairs below are inferred automatically from reactions and complexes. Any citations are for those, not for the pair itself.

prostaglandin A2 is produced from prostaglandin C2 [PMID 234423]; prostaglandin E2(1-) [PMID 234423, 10200320].
prostaglandin A2 is used to produce prostaglandin C2 [PMID 234423, 11301410]; prostaglandin E2(1-) [PMID 234423, 10200320].
prostaglandin A2 reacts with glutathionate(1-) [PMID 9755286].